Synthesis of DNA

Organism: Homo sapiens
Source: Reactome R-HSA-69239; GO: DNA replication (GO:0006260)

The actual synthesis of DNA occurs in the S phase of the cell cycle. This includes the initiation of DNA replication, when the first nucleotide of the new strand is laid down during the synthesis of the primer. The DNA replication preinitiation events begin in late M or early G1 phase.

Parent pathway: S Phase; DNA Replication
Sub-pathways:
- DNA replication initiation (followed by: Switching of origins to a post-replicative state)
- Switching of origins to a post-replicative state (followed by: DNA strand elongation)
- DNA strand elongation

Members (sub-pathways included) (108): ADRM1, ANAPC1, ANAPC10, ANAPC11, ANAPC15, ANAPC16, ANAPC2, ANAPC4, ANAPC5, ANAPC7, CCNA1, CCNA2, CCNE1, CCNE2, CDC16, CDC23, CDC26, CDC27, CDC45, CDC6, CDK2, CDT1, CUL1, DNA2, FEN1, FZR1, GINS1, GINS2, GINS3, GINS4, GMNN, LIG1, MCM2, MCM3, MCM4, MCM5, MCM6, MCM7, MCM8, ORC1, ORC2, ORC3, ORC4, ORC5, ORC6, PCNA, POLA1, POLA2, POLD1, POLD2, POLD3, POLD4, POLE, POLE2, POLE3, POLE4, PRIM1, PRIM2, PSMA1, PSMA2, PSMA3, PSMA4, PSMA5, PSMA6, PSMA7, PSMB1, PSMB2, PSMB3, PSMB4, PSMB5, PSMB6, PSMB7, PSMC1, PSMC2, PSMC3, PSMC4, PSMC5, PSMC6, PSMD1, PSMD11, PSMD12, PSMD13, PSMD14, PSMD2, PSMD3, PSMD6, PSMD7, PSMD8, RBX1, RFC1, RFC2, RFC3, RFC4, RFC5, RPA1, RPA2, RPA3, RPS27A, SEM1, SKP1, SKP2, UBA52, UBB, UBC, UBE2C, UBE2D1, UBE2E1, UBE2S